Subunit: PAK4
Organism: Homo sapiens

Complexes listed under this subunit:
- PAK4, INKA1 [PDB; PDB:4xbu]
- PAK4, LIMK1 [PDB; PDB:6wly]
- PAK4 x8, RAC3 x8 [PDB; PDB:2ov2]
- PAK4, ITGB5 [PDB; PDB:7s48, PDB:7s46, PDB:7s47]
- PAK4 x2 [PDB; PDB:4fie, PDB:4fii, PDB:4fig, PDB:2bva, PDB:4l67, PDB:4fif]